Pathway figure: RNA-Seq analysis reveals potential regulators of programmed cell death and leaf remodelling in lace plant (Aponogeton madagascariensis)
Paper: RNA-Seq analysis reveals potential regulators of programmed cell death and leaf remodelling in lace plant (Aponogeton madagascariensis). Nathan M. Rowarth, et al. BMC Plant Biol. 2021;21:375. PMC8361799, F6

Caption: DEGs involved in flavonoid biosynthesis. General late-flavonoid biosynthetic pathway (grey boxes) and genes (cyan boxes) expression in pre-perforation (P), window (W), mature (M) and imperforate (I) leaf stages (4-box expression comparison strings) or NPCD and PCD cell samples (2-box expression comparison strings). Detailed gene expression data provided in Additional file and 5. Expression levels displayed in log2(FPKM + 1) across samples. Green indicates high expression values; red indicates low expression values. Pathway modified from Argout et al., (2008) []
